Organism: Homo sapiens
Source: miRTarBase
Content: experimentally tested microRNA to target interactions; genes are those of the organism named

Weak evidence from HITS-CLIP, PMID 19536157 (8):
- PAFAH2 (platelet activating factor acetylhydrolase 2)
- RNF145 (ring finger protein 145)
- MAPK8IP2 (mitogen-activated protein kinase 8 interacting protein 2)
- CYP4F11 (cytochrome P450 family 4 subfamily F member 11)
- PDE6B (phosphodiesterase 6B)
- C1GALT1C1 (C1GALT1 specific chaperone 1)
- TGFBR2 (transforming growth factor beta receptor 2)
- GRAP2 (GRB2 related adaptor protein 2)

Weak evidence from HITS-CLIP, PMID 22927820 (1):
HNRNPU

Weak evidence from HITS-CLIP, PMID 23313552 (43):
- NEK4 (NIMA related kinase 4)
- LLGL1 (LLGL scribble cell polarity complex component 1)
- DNAJC28 (DnaJ heat shock protein family (Hsp40) member C28)
- ZNF264 (zinc finger protein 264)
- SLC27A1 (solute carrier family 27 member 1)
- ATXN3 (ataxin 3)
- FBRS (fibrosin)
- RAB4A (RAB4A, member RAS oncogene family)
- ZNF460 (zinc finger protein 460)
- MAPKAPK5 (MAPK activated protein kinase 5)
- CTSS (cathepsin S)
- UQCR11 (ubiquinol-cytochrome c reductase, complex III subunit XI)
- DENR (density regulated re-initiation and release factor)
- FBXO45 (F-box protein 45)
- EDEM3 (ER degradation enhancing alpha-mannosidase like protein 3)
- ZNF737 (zinc finger protein 737)
- GOLGA1 (golgin A1)
- CPT1A (carnitine palmitoyltransferase 1A)
- GGA2 (golgi associated, gamma adaptin ear containing, ARF binding protein 2)
- ALDH1B1 (aldehyde dehydrogenase 1 family member B1)
- LUZP2 (leucine zipper protein 2)
- KIAA1328 (KIAA1328)
- ENTREP3 (endosomal transmembrane epsin interactor 3)
- MMP17 (matrix metallopeptidase 17)
- FPR1 (formyl peptide receptor 1)
- OTUD7B (OTU deubiquitinase 7B)
- TERF2 (telomeric repeat binding factor 2)
- PARP2 (poly(ADP-ribose) polymerase 2)
- FLOT2 (flotillin 2)
- HSPA6 (heat shock protein family A (Hsp70) member 6)
- NDEL1 (nudE neurodevelopment protein 1 like 1)
- ATXN2 (ataxin 2)
- PLGLB2 (plasminogen like B2)
- UBE2D3 (ubiquitin conjugating enzyme E2 D3)
- ELP3 (elongator acetyltransferase complex subunit 3)
- MICOS10 (mitochondrial contact site and cristae organizing system subunit 10)
- MICA (MHC class I polypeptide-related sequence A)
- GEMIN4 (gem nuclear organelle associated protein 4)
- ZNF417 (zinc finger protein 417)
- SNX4 (sorting nexin 4)
- PLGLB1 (plasminogen like B1)
- ZNF486 (zinc finger protein 486)
- ORC6 (origin recognition complex subunit 6)

Weak evidence from HITS-CLIP, PMID 23706177 (15):
- ITGA3 (integrin subunit alpha 3)
- DTX3L (deltex E3 ubiquitin ligase 3L)
- EIF4A3 (eukaryotic translation initiation factor 4A3)
- SAR1A (secretion associated Ras related GTPase 1A)
- SLC38A7 (solute carrier family 38 member 7)
- CDKAL1 (CDKAL1 threonylcarbamoyladenosine tRNA methylthiotransferase)
- BRI3BP (BRI3 binding protein)
- SLC19A3 (solute carrier family 19 member 3)
- PRIM2 (DNA primase subunit 2)
- ARL8B (ARF like GTPase 8B)
- PHACTR4 (phosphatase and actin regulator 4)
- STAT2 (signal transducer and activator of transcription 2)
- ZNF738 (zinc finger protein 738)
- ZNF584 (zinc finger protein 584)
- RFC2 (replication factor C subunit 2)

Weak evidence from HITS-CLIP, PMID 23824327 (22):
BAZ2A, CHMP1B, CRCP, FAM153B, FBXW2, GREB1, IRAK4, KIF1B, LILRA2, NOM1, PHKG2, PLEKHA6, SFR1, TAF8, TMEM59, TMTC1, TRIM65, WEE1, WHAMM, WIPF2, ZDHHC20, ZNF556

Weak evidence from HITS-CLIP, PMID 27418678 (2):
- MDM4 (MDM4 regulator of p53)
- NRIP3 (nuclear receptor interacting protein 3)

Weak evidence from PAR-CLIP, PMID 20371350 (6):
- ARID1A (AT-rich interaction domain 1A)
- CKAP2L (cytoskeleton associated protein 2L)
- EMILIN2 (elastin microfibril interfacer 2)
- LIN7C (lin-7 cell polarity scaffold C)
- TGOLN2 (trans-golgi network protein 2)
- THYN1 (thymocyte nuclear protein 1)

Weak evidence from PAR-CLIP, PMID 21572407 (15):
- CDKN1A (cyclin dependent kinase inhibitor 1A)
- CDV3 (CDV3 homolog)
- DSTN (destrin, actin depolymerizing factor)
- HASPIN (histone H3 associated protein kinase)
- IGF2BP3 (insulin like growth factor 2 mRNA binding protein 3)
- LONRF1 (LON peptidase N-terminal domain and ring finger 1)
- MCF2L2 (MCF.2 cell line derived transforming sequence-like 2)
- MSI2 (musashi RNA binding protein 2)
- MXD1 (MAX dimerization protein 1)
- PMPCA (peptidase, mitochondrial processing subunit alpha)
- PRORP (protein only RNase P catalytic subunit)
- RHEBP1 (RHEB pseudogene 1)
- TRAPPC2 (trafficking protein particle complex subunit 2)
- ZNF200 (zinc finger protein 200)
- ZNF611 (zinc finger protein 611)

Weak evidence from PAR-CLIP, PMID 22012620 (4):
RNF149, OPRL1, TFCP2L1, SOD2

Weak evidence from PAR-CLIP, PMID 22100165 (3):
MMP15 IL17RA ATP5F1C

Weak evidence from PAR-CLIP, PMID 23446348 (12):
- PRKAR2A (protein kinase cAMP-dependent type II regulatory subunit alpha)
- GADL1 (GAD like acidic amino acid decarboxylase 1)
- IKZF3 (IKAROS family zinc finger 3)
- C1orf210 (chromosome 1 open reading frame 210)
- TSLIG1 (tRNA splicing ligase complex subunit 1)
- DNA2 (DNA replication helicase/nuclease 2)
- SCO1 (synthesis of cytochrome C oxidase 1)
- GABPB1 (GA binding protein transcription factor subunit beta 1)
- AK4 (adenylate kinase 4)
- ZNF514 (zinc finger protein 514)
- ZXDB (zinc finger X-linked duplicated B)
- TARP (TCR gamma alternate reading frame protein)

Weak evidence from PAR-CLIP, PMID 23592263 (14):
- RIMOC1 (RAB7A interacting MON1-CCZ1 complex subunit 1)
- SUMF2 (sulfatase modifying factor 2)
- TRAF1 (TNF receptor associated factor 1)
- FSCN1 (fascin actin-bundling protein 1)
- CDCP1 (CUB domain containing protein 1)
- CRISPLD2 (cysteine rich secretory protein LCCL domain containing 2)
- KRT8 (keratin 8)
- TUBB2A (tubulin beta 2A class IIa)
- BLOC1S2 (biogenesis of lysosomal organelles complex 1 subunit 2)
- RFT1 (RFT1 glycolipid translocator homolog)
- CAD (carbamoyl-phosphate synthetase 2, aspartate transcarbamylase, and dihydroorotase)
- NUCB2 (nucleobindin 2)
- PEG10 (paternally expressed 10)
- APAF1 (apoptotic peptidase activating factor 1)

Weak evidence from PAR-CLIP, PMID 24398324 (3):
- CELF1 (CUGBP Elav-like family member 1)
- PLAGL2 (PLAG1 like zinc finger 2)
- SEMA4C (semaphorin 4C)

Weak evidence from PAR-CLIP, PMID 26701625 (10):
HIC2 ZCCHC4 TOMM40L ALG9 LNX2 SYT1 LINC01556 MLLT1 TUBB SLC16A1

Weak evidence from PAR-CLIP, PMID 27292025 (17):
ATP5F1D, C7, CCNT1, CGNL1, CLPB, GLMP, GON7, MCRIP2, MYOM2, NUDT7, PIK3CD, PLEKHG3, TMEM169, TMT1A, USP9X, ZNF329, ZNF490

microRNA: hsa-miR-7162-3p
